SPOCD1: pathway-derived functional interactions
Reactome functional interaction network. Organism: Homo sapiens.

SPOCD1 acts on [catalysis] H3-3A, H3C1, H3C15, H4C1.
SPOCD1 is acted on by [expression control] CTCF, USF1.
SPOCD1 is functionally linked, without direction, to [same complex, shared input] ACTB, ACTL6A, ARID1A, ARID1B, BCL7A, BCL7B, BCL7C, C19ORF84, CHD3, CHD4, DNMT3A, DNMT3L, DPF1, DPF2, DPF3, HDAC1, HDAC2, MBD3, MTA1, MTA2, MTA3, PIWIL4, RBBP4, RBBP7, SMARCA2, SMARCA4, SMARCB1, SMARCC1, SMARCC2, SMARCD1, SMARCD2, SMARCD3, SMARCE1, SS18, SS18L1.